EC 3.4.22.62: caspase-9 (BRENDA) (part 6 of 6)
Reaction: strict requirement for an Asp residue at position P1 and with a marked preference for His at position P2. It has a preferred cleavage sequence of Leu-Gly-His-Asp-/-Xaa

Names used:
- CASP-9; Homo sapiens [Andreoli 2009]
- casp9; Homo sapiens, Mus musculus [Abou-Kandil 2011, Lu 2014]
- casp9-gamma (caspase-9 splice variant contains only a caspase recruitment domain and lacks the catalytic domain); Homo sapiens [Wang 2006]
- casp9-gamma (caspase-9 splice variant contains only a caspase recruitment domainand lacks the catalytic domain); Homo sapiens [Wang 2006]
- caspase 9; Homo sapiens, Larimichthys crocea [Abou-Kandil 2011, Wu 2011, Mu 2010]
- caspase-9; Mus musculus [Yi 2009]

References:
[Wang 2006] Wang, P.; Shi, T.; Ma, D. Cloning of a novel human caspase-9 splice variant containing only the CARD domain (2006), Life Sci., 79, 934-940.
[Yi 2009] Yi, J.Y.; Hirabayashi, Y.; Choi, Y.K.; Kodama, Y.; Kanno, J.; Han, J.H.; Inoue, T.; Yoon, B.I. Benzene activates caspase-4 and -12 at the transcription level, without an association with apoptosis, in mouse bone marrow cells lacking the p53 gene (2009), Arch. Toxicol., 83, 795-803.
[Andreoli 2009] Andreoli, V.; Trecroci, F.; La Russa, A.; Valentino, P.; Condino, F.; Latorre, V.; Nistico, R.; Pirritano, D.; Del Giudice, F.; Canino, M.; Cittadella, R.; Quattrone, A. CASP-9: A susceptibility locus for multiple sclerosis in Italy (2009), J. Neuroimmunol., 210, 100-103.
[Abou-Kandil 2011] Abou-Kandil, A.; Chamias, R.; Huleihel, M.; Godbey, W.T.; Aboud, M. Role of caspase 9 in activation of HTLV-1 LTR expression by DNA damaging agents (2011), Cell Cycle, 10, 3337-3345.
[Wu 2011] Wu, Y.; Wang, D.; Wang, X.; Wang, Y.; Ren, F.; Chang, D.; Chang, Z.; Jia, B. Caspase 3 is activated through caspase 8 instead of caspase 9 during H2O2-induced apoptosis in HeLa cells (2011), Cell. Physiol. Biochem., 27, 539-546.
[Mu 2010] Mu, Y.; Xiao, X.; Zhang, J.; Ao, J.; Chen, X. Molecular cloning and functional characterization of caspase 9 in large yellow croaker (Pseudosciaena crocea) (2010), Dev. Comp. Immunol., 34, 300-307.
[Lu 2014] Lu, E.P.; McLellan, M.; Ding, L.; Fulton, R.; Mardis, E.R.; Wilson, R.K.; Miller, C.A.; Westervelt, P.; DiPersio, J.F.; Link, D.C.; Walter, M.J.; Ley, T.J.; Graubert, T.A. Caspase-9 is required for normal hematopoietic development and protection from alkylator-induced DNA damage in mice (2014), Blood, 124, 3887-3895.